Flupenthixol
Panulirus interruptus, Comparative Toxicogenomics Database, MeSH D005475

Interactions in context:
- Flupenthixol binds to and results in decreased activity of DRD1 protein (PMID 20519576)
